Kif5b: innate immunity interactions
Curated in InnateDB. Organism: Mus musculus.

Eed physically associates with Kif5b (physical association). coimmunoprecipitation, stem cell, embryo, PMID 24457600